Caption: The pain pathway. A pain pathway graphic summary, including its major components. A nociceptive stimulus (injuries or surgeries) activates nociceptors (transduction). Stimulus information (ie, pain) travels through the nerve fibers such as A-δ and C fibers (transmission) to the spinal cord (modulation). Sufficient pain signals up-regulation, causing stimulus information to travel up the nervous system to the brain where pain perception occurs in conscious animals (perception). Commonly used analgesics are identified at their pain pathway action sites. *, Indicates the analgesic has both a standard and long-acting formulation available. §, Indicates the drug suppresses the perception of pain (due to a surgical anesthesia plane) but does not provide analgesia. Figure created by Janis Atuk-Jones.
Paper: Mouse Anesthesia: The Art and Science. Kaela L Navarro, et al. ILAR J. 2021;62(1-2):238-273. PMC9236661, F1
Pathway figure: Mouse Anesthesia: The Art and Science
